Type: protein
Organism: Homo sapiens

Curated causal relations that act on it:
CTNNB1 (Catenin beta-1) up-regulates [this protein] by binding.
  Evidence (PMID 15735151; Homo sapiens, T-lymphocyte): Activated dvl binds and inhibits the phosphorylation of beta catenin by gsk3beta/alfa, blocking beta catenin degradation (fig 2?2),), so that beta catenin accumulates and translocates to the nucleus, where it interacts with the t cell specific factor (tcf)/lymphoid enhancer binding factor 1 (lef-1) transcription factor and induces the transcription of target genes such as c-jun, c-myc, and cyclin d1

MLLT11 (Protein AF1q) up-regulates the activity of [this protein] by binding.
  Evidence (PMID 26079538; in vitro): Here, we show that AF1q specifically binds to T-cell-factor-7 ([this protein]) in the Wnt signaling pathway and results in transcriptional activation of CD44 as well as multiple downstream targets of the [this protein]/LEF1. Super-shift and electrophoretic mobility shift assay (EMSA) further confirmed that AF1q directly interacted with [this protein] and enhanced the binding affinity of the complex

Regulated entity: TCF7
Identifier: P36402
Protein name: Transcription factor 7